The role of FOXO3a in GC-mediated inhibition of pro-inflammatory responses
Blunting Autoantigen-induced FOXO3a Protein Phosphorylation and Degradation Is a Novel Pathway of Glucocorticoids for the Treatment of Systemic Lupus Erythematosus. Mudan Lu, et al. J Biol Chem. 2016 Sep 16;291(38):19900-19912. PMC5025678, FIGURE 8

Schematic illustration of the role of FOXO3a in GC-mediated inhibition of pro-inflammatory responses. Autoantigen (ALD-DNA) stimulation activated PI3K/AKT signaling pathways in macrophages, which led to the NF-κB activation, and the following pro-inflammatory responses. Meanwhile, ALD-DNA-activated PI3K/AKT pathway stimulated the phosphorylation of FOXO3a in the nucleus, which led to the translocation of FOXO3a into the cytoplasm, and being degraded in an ubiquitin proteasome-dependent manner. GCs could inhibit ALD-DNA-triggered phosphorylation of FOXO3a in a PI3K/AKT pathway-dependent manner and inhibit the nuclear exportation of FOXO3a. The nuclear-arrested FOXO3a could inhibit NF-κB binding to its response element (RE) and the following pro-inflammatory responses and thus contribute to GC-mediated amelioration of SLE disease. Arrow indicates positive regulation, and cross-bar indicates negative regulation. The already-reported mechanisms by which ALD-DNA induces SLE and GC alleviates inflammatory responses are colored black; the mechanisms of how FOXO3a was involved in ALD-DNA-mediated inflammatory responses are colored red, and the mechanisms of how GCs ameliorated ALD-DNA-triggered inflammatory response via regulating FOXO3a are colored blue.

Possible Homo sapiens genes, matched automatically to the figure's text: PIK3R6, PIK3CG, PIK3CB, PIK3R3, AKT2, PIK3R4, PIK3CA, FOXO3, PIK3R5, PIK3CD, NFKB1, AKT1, AKT3
